A pathway in Mus musculus.

How the pathway is wired (the order is not curated; it follows the arrows of the diagram):
1. miR-208a [nucleus] leads to miR-208a (Mir208a) [nucleus] (dashed line)
2. miR-208a (Mir208a) [nucleus] leads to Prolonged PR interval, abberand conduction
3. miR-208a (Mir208a) [nucleus] leads to Atrial fibrilations
4. miR-208a (Mir208a) [nucleus] leads to Hypertrophy
5. miR-208a (Mir208a) [nucleus] leads to Cx40 (Gja5)
6. miR-208a (Mir208a) [nucleus] inhibits Trap1 (Med13)
7. miR-208a (Mir208a) [nucleus] inhibits Myostatin (Mstn)
8. miR-208a (Mir208a) [nucleus] leads to beta-MHC [nucleus]
9. miR-208a (Mir208a) [nucleus] inhibits Gata4
10. Cx40 (Gja5) inhibits Prolonged PR interval, abberand conduction (PMID 10969030)
11. Trap1 (Med13) leads to beta-MHC [nucleus]
12. Trap1 (Med13) inhibits beta-MHC [nucleus]
13. beta-MHC [nucleus] leads to beta-MHC (Myh7) (dashed line)
14. beta-MHC (Myh7) leads to Hypertrophy
15. Myostatin (Mstn) inhibits Hypertrophy
16. Gata4 leads to Hop (Hopx)
17. Hop (Hopx) leads to Cx40 (Gja5)
18. miR-208b [nucleus] leads to miR-208b (Mir208b) (dashed line)
19. miR-208b (Mir208b) inhibits Trap1 (Med13)
20. miR-208b (Mir208b) inhibits Myostatin (Mstn)

Members (8): Med13, Gata4, Myh7, Mir208b, Mir208a, Gja5, Hopx, Mstn

Pathway name: Regulation of cardiac hypertrophy by miR-208
Mus musculus pathway, WikiPathways WP1526
Classified as: hypertrophic cardiomyopathy pathway

MicroRNA-208a regulates cardiac hypertrophy pathways in mice.
MicroRNAs are shown in purple. Knock out and overexpression of miR-208a are shown in blue. Processes are shown at the top and include hypertrophy, atrial fibrilation and prolonged PR interval & abberand conduction.

Diagram labels: Overexpression; Knock-out
References:
- Lo CW (2000) Role of gap junctions in cardiac conduction and development: insights from the connexin knockout mice. Circ Res. PMID 10969030
- Callis TE et al. (2009) MicroRNA-208a is a regulator of cardiac hypertrophy and conduction in mice. J Clin Invest. PMID 19726871